Organism: Silicibacter TM1040
Source: RegPrecise 3
Regulator type: RNA regulatory element
Size: 2 genes in 2 operons
Method: comparative genomics reconstruction; positions are relative to the first gene's start codon

Regulated operons:
Operon ribH2
  Element: TTTCCATTCTCAGGG... at -182 (score 118.9)
  ribH2 (TM1040_3310): 6,7-dimethyl-8-ribityllumazine synthase (EC 2.5.1.9)
Operon ribN
  Element: GATATTCTCAGGGCA... at -224 (score 110.3)
  ribN (TM1040_2496): Riboflavin permease, EamA family

Regulon: FMN regulon
Biological process: Riboflavin biosynthesis
Effector: Flavin mononucleotide
Regulator family: RF00050
Regulog: FMN - Rhodobacterales
